A mathematical model (Mus musculus)

Compartments: cyt (size 0.4) GO:0005829; nuc (size 0.275) GO:0005634

Species
- CIS [cyt]: initial 0; UniProt Q62225 Cish
- CISRNA [cyt]: initial 0; CHEBI:33699
- CISnRNA1 [nuc]: initial 0; CHEBI:33699
- CISnRNA2 [nuc]: initial 0; CHEBI:33699
- CISnRNA3 [nuc]: initial 0; CHEBI:33699
- CISnRNA4 [nuc]: initial 0; CHEBI:33699
- CISnRNA5 [nuc]: initial 0; CHEBI:33699
- Epo [cyt]: initial 1.24997e-07; UniProt P07321 Epo
- EpoRJAK2 [cyt]: initial 3.97622; UniProt P14753 Epor; UniProt Q62120 Jak2
- EpoRJAK2_CIS [cyt]: initial 0; UniProt P14753 Epor; UniProt Q62120 Jak2; UniProt Q62225 Cish
- EpoRpJAK2 [cyt]: initial 0; UniProt P14753 Epor; UniProt Q62120 Jak2; KEGG C00562
- SHP1 [cyt]: initial 26.7251; UniProt P29351 Ptpn6
- SHP1Act [cyt]: initial 0; UniProt P29351 Ptpn6
- SOCS3 [cyt]: initial 0; UniProt O35718 Socs3
- SOCS3RNA [cyt]: initial 0; CHEBI:33699
- SOCS3nRNA1 [nuc]: initial 0; CHEBI:33699
- SOCS3nRNA2 [nuc]: initial 0; CHEBI:33699
- SOCS3nRNA3 [nuc]: initial 0; CHEBI:33699
- SOCS3nRNA4 [nuc]: initial 0; CHEBI:33699
- SOCS3nRNA5 [nuc]: initial 0; CHEBI:33699
- STAT5 [cyt]: initial 79.7535; UniProt P42230 Stat5a
- npSTAT5 [nuc]: initial 0; UniProt P42230 Stat5a; KEGG C00562
- p12EpoRpJAK2 [cyt]: initial 0; UniProt P14753 Epor; UniProt Q62120 Jak2; KEGG C00562
- p1EpoRpJAK2 [cyt]: initial 0; UniProt P14753 Epor; UniProt Q62120 Jak2; KEGG C00562
- p2EpoRpJAK2 [cyt]: initial 0; UniProt P14753 Epor; UniProt Q62120 Jak2; KEGG C00562
- pSTAT5 [cyt]: initial 0; UniProt P42230 Stat5a; KEGG C00562

Reactions
1. reaction_1 (phosphorylation): EpoRJAK2 [cyt] => EpoRpJAK2 [cyt]
   modifiers: Epo [cyt] (raises the rate), SOCS3 [cyt] (lowers the rate)
   rate = JAK2ActEpo * Epo * EpoRJAK2 / (SOCS3Inh * SOCS3 / SOCS3Eqc + 1) * cyt
   GO:0016310
2. reaction_10 (degradation): EpoRJAK2_CIS [cyt] => (nothing)
   modifiers: p12EpoRpJAK2 [cyt] (raises the rate), p1EpoRpJAK2 [cyt] (raises the rate)
   rate = EpoRCISRemove * EpoRJAK2_CIS * (p12EpoRpJAK2 + p1EpoRpJAK2) / init_EpoRJAK2 * cyt
   GO:0009056
3. reaction_11 (conformational transition): SHP1 [cyt] => SHP1Act [cyt]
   modifiers: EpoRpJAK2 [cyt] (raises the rate), p12EpoRpJAK2 [cyt] (raises the rate), p1EpoRpJAK2 [cyt] (raises the rate), p2EpoRpJAK2 [cyt] (raises the rate)
   rate = SHP1ActEpoR * SHP1 * (EpoRpJAK2 + p12EpoRpJAK2 + p1EpoRpJAK2 + p2EpoRpJAK2) / init_EpoRJAK2 * cyt
4. reaction_12 (conformational transition): SHP1Act [cyt] => SHP1 [cyt]
   rate = SHP1Dea * SHP1Act * cyt
5. reaction_13 (phosphorylation): STAT5 [cyt] => pSTAT5 [cyt]
   modifiers: EpoRpJAK2 [cyt] (raises the rate), SOCS3 [cyt] (lowers the rate), p12EpoRpJAK2 [cyt] (raises the rate), p1EpoRpJAK2 [cyt] (raises the rate), p2EpoRpJAK2 [cyt] (raises the rate)
   rate = STAT5ActJAK2 * STAT5 * (EpoRpJAK2 + p12EpoRpJAK2 + p1EpoRpJAK2 + p2EpoRpJAK2) / (init_EpoRJAK2 * (SOCS3Inh * SOCS3 / SOCS3Eqc + 1)) * cyt
   GO:0016310
6. reaction_14 (phosphorylation): STAT5 [cyt] => pSTAT5 [cyt]
   modifiers: CIS [cyt] (lowers the rate), SOCS3 [cyt] (lowers the rate), p12EpoRpJAK2 [cyt] (raises the rate), p1EpoRpJAK2 [cyt] (raises the rate)
   rate = STAT5ActEpoR * STAT5 * (p12EpoRpJAK2 + p1EpoRpJAK2)^2 / (init_EpoRJAK2^2 * (CISInh * CIS / CISEqc + 1) * (SOCS3Inh * SOCS3 / SOCS3Eqc + 1)) * cyt
   GO:0016310
7. reaction_15 (transport): pSTAT5 [cyt] => npSTAT5 [nuc]
   rate = STAT5Imp * pSTAT5 * cyt
   GO:0051169
8. reaction_16 (dephosphorylation): npSTAT5 [nuc] => STAT5 [cyt]
   rate = STAT5Exp * npSTAT5 * nuc
   GO:0016311
9. reaction_17 (production): (nothing) => CISnRNA1 [nuc]
   modifier: npSTAT5 [nuc] (raises the rate)
   rate = -CISRNAEqc * CISRNATurn * npSTAT5 * (ActD - 1) / init_STAT5 * nuc
   GO:0032774
10. reaction_18 (conversion): CISnRNA1 [nuc] => CISnRNA2 [nuc]
   rate = CISRNADelay * CISnRNA1 * nuc
   GO:0009451
11. reaction_19 (conversion): CISnRNA2 [nuc] => CISnRNA3 [nuc]
   rate = CISRNADelay * CISnRNA2 * nuc
   GO:0009451
12. reaction_2 (dephosphorylation): EpoRpJAK2 [cyt] => EpoRJAK2 [cyt]
   modifier: SHP1Act [cyt] (raises the rate)
   rate = JAK2EpoRDeaSHP1 * SHP1Act * EpoRpJAK2 / init_SHP1 * cyt
   GO:0016311
13. reaction_20 (conversion): CISnRNA3 [nuc] => CISnRNA4 [nuc]
   rate = CISRNADelay * CISnRNA3 * nuc
   GO:0009451
14. reaction_21 (conversion): CISnRNA4 [nuc] => CISnRNA5 [nuc]
   rate = CISRNADelay * CISnRNA4 * nuc
   GO:0009451
15. reaction_22 (conversion): CISnRNA5 [nuc] => CISRNA [cyt]
   rate = CISRNADelay * CISnRNA5 * nuc
   GO:0009451
16. reaction_23 (degradation): CISRNA [cyt] => (nothing)
   rate = CISRNATurn * CISRNA * cyt
   GO:0006401
17. reaction_24 (production): (nothing) => CIS [cyt]
   modifier: CISRNA [cyt] (raises the rate)
   rate = CISEqc * CISTurn * CISRNA / CISRNAEqc * cyt
   GO:0009058
18. reaction_25 (degradation): CIS [cyt] => (nothing)
   rate = CISTurn * CIS * cyt
   GO:0006401
19. reaction_26 (production): (nothing) => CIS [cyt]
   rate = CISoe * CISEqc * CISTurn * CISEqcOE
   GO:0009058
20. reaction_27 (production): (nothing) => SOCS3nRNA1 [nuc]
   modifier: npSTAT5 [nuc] (raises the rate)
   rate = -SOCS3RNAEqc * SOCS3RNATurn * npSTAT5 * (ActD - 1) / init_STAT5 * nuc
   GO:0032774
21. reaction_28 (conversion): SOCS3nRNA1 [nuc] => SOCS3nRNA2 [nuc]
   rate = SOCS3RNADelay * SOCS3nRNA1 * nuc
   GO:0009451
22. reaction_29 (conversion): SOCS3nRNA2 [nuc] => SOCS3nRNA3 [nuc]
   rate = SOCS3RNADelay * SOCS3nRNA2 * nuc
   GO:0009451
23. reaction_3 (phosphorylation): EpoRpJAK2 [cyt] => p1EpoRpJAK2 [cyt]
   modifier: SOCS3 [cyt] (lowers the rate)
   rate = EpoRActJAK2 * EpoRpJAK2 / (SOCS3Inh * SOCS3 / SOCS3Eqc + 1) * cyt
   GO:0016310
24. reaction_30 (conversion): SOCS3nRNA3 [nuc] => SOCS3nRNA4 [nuc]
   rate = SOCS3RNADelay * SOCS3nRNA3 * nuc
   GO:0009451
25. reaction_31 (conversion): SOCS3nRNA4 [nuc] => SOCS3nRNA5 [nuc]
   rate = SOCS3RNADelay * SOCS3nRNA4 * nuc
   GO:0009451
26. reaction_32 (conversion): SOCS3nRNA5 [nuc] => SOCS3RNA [cyt]
   rate = SOCS3RNADelay * SOCS3nRNA5 * nuc
   GO:0009451
27. reaction_33 (degradation): SOCS3RNA [cyt] => (nothing)
   rate = SOCS3RNATurn * SOCS3RNA * cyt
   GO:0006401
28. reaction_34 (production): (nothing) => SOCS3 [cyt]
   modifier: SOCS3RNA [cyt] (raises the rate)
   rate = SOCS3Eqc * SOCS3Turn * SOCS3RNA / SOCS3RNAEqc * cyt
   GO:0009058
29. reaction_35 (degradation): SOCS3 [cyt] => (nothing)
   rate = SOCS3Turn * SOCS3 * cyt
   GO:0006401
30. reaction_36 (production): (nothing) => SOCS3 [cyt]
   rate = SOCS3oe * SOCS3Eqc * SOCS3Turn * SOCS3EqcOE
   GO:0009058
31. reaction_4 (dephosphorylation): EpoRpJAK2 [cyt] => p2EpoRpJAK2 [cyt]
   modifiers: EpoRJAK2_CIS [cyt] (lowers the rate), SOCS3 [cyt] (lowers the rate)
   rate = 3 * EpoRActJAK2 * EpoRpJAK2 / ((SOCS3Inh * SOCS3 / SOCS3Eqc + 1) * (EpoRCISInh * EpoRJAK2_CIS + 1)) * cyt
   GO:0016310
32. reaction_5 (phosphorylation): p1EpoRpJAK2 [cyt] => p12EpoRpJAK2 [cyt]
   modifiers: EpoRJAK2_CIS [cyt] (lowers the rate), SOCS3 [cyt] (lowers the rate)
   rate = 3 * EpoRActJAK2 * p1EpoRpJAK2 / ((SOCS3Inh * SOCS3 / SOCS3Eqc + 1) * (EpoRCISInh * EpoRJAK2_CIS + 1)) * cyt
   GO:0016310
33. reaction_6 (phosphorylation): p2EpoRpJAK2 [cyt] => p12EpoRpJAK2 [cyt]
   modifier: SOCS3 [cyt] (lowers the rate)
   rate = EpoRActJAK2 * p2EpoRpJAK2 / (SOCS3Inh * SOCS3 / SOCS3Eqc + 1) * cyt
   GO:0016310
34. reaction_7 (dephosphorylation): p1EpoRpJAK2 [cyt] => EpoRJAK2 [cyt]
   modifier: SHP1Act [cyt] (raises the rate)
   rate = JAK2EpoRDeaSHP1 * SHP1Act * p1EpoRpJAK2 / init_SHP1 * cyt
   GO:0016311
35. reaction_8 (dephosphorylation): p2EpoRpJAK2 [cyt] => EpoRJAK2 [cyt]
   modifier: SHP1Act [cyt] (raises the rate)
   rate = JAK2EpoRDeaSHP1 * SHP1Act * p2EpoRpJAK2 / init_SHP1 * cyt
   GO:0016311
36. reaction_9 (dephosphorylation): p12EpoRpJAK2 [cyt] => EpoRJAK2 [cyt]
   modifier: SHP1Act [cyt] (raises the rate)
   rate = JAK2EpoRDeaSHP1 * SHP1Act * p12EpoRpJAK2 / init_SHP1 * cyt
   GO:0016311

Parameters
ActD = 0; CISEqc = 432.871; CISEqcOE = 0.530261; CISInh = 7.84653e+08; CISRNADelay = 0.144775; CISRNAEqc = 1; CISRNATurn = 1000; CISTurn = 0.00839842; CISoe = 0; EpoRActJAK2 = 0.267308; EpoRCISInh = 1e+06; EpoRCISRemove = 5.42932
JAK2ActEpo = 633253; JAK2EpoRDeaSHP1 = 142.722; SHP1ActEpoR = 0.001; SHP1Dea = 0.00816391; SOCS3Eqc = 173.653; SOCS3EqcOE = 0.679157; SOCS3Inh = 10.408; SOCS3RNADelay = 1.06465; SOCS3RNAEqc = 1; SOCS3RNATurn = 0.00830844; SOCS3Turn = 10000; SOCS3oe = 0
STAT5ActEpoR = 38.9757; STAT5ActJAK2 = 0.0780965; STAT5Exp = 0.0745155; STAT5Imp = 0.0268889; epo_level = 1.24997e-07; init_EpoRJAK2 = 3.97622; init_SHP1 = 26.7251; init_STAT5 = 79.7535

This is bachmann2 (SBML model, repository ICB-DCM/solverstudy).

Organism: Mus musculus